Reactions and enzymes of one metabolic pathway
- 2-deoxy-scyllo-inosose synthase (EC 4.2.3.124): D-glucose 6-phosphate = 2-deoxy-L-scyllo-inosose + phosphate
   note: multi-step reaction; natural substrates, multi-step reaction
   ids: KEGG R08617; MetaCyc RXN-13116; SABIO-RK 12961; BRENDA BR50122
- L-glutamine:2-deoxy-scyllo-inosose aminotransferase (EC 2.6.1.100); glutamine-scyllo-inositol transaminase (EC 2.6.1.50): L-glutamine + 2-deoxy-scyllo-inosose = 2-oxoglutaramate + 2-deoxy-scyllo-inosamine
   note: natural substrates
   ids: KEGG R08890; MetaCyc RXN-13117; BRENDA BR50432
- L-glutamine:3-amino-2,3-dideoxy-scyllo-inosose aminotransferase (EC 2.6.1.101); glutamine-scyllo-inositol transaminase (EC 2.6.1.50): L-glutamine + 3-amino-2,3-dideoxy-scyllo-inosose = 2-oxoglutaramate + 2-deoxystreptamine
   note: natural substrates
   ids: KEGG R08891; MetaCyc RXN-13119; BRENDA BR50433,BS356687
-  (EC 1.14.20): hygromycin C + dioxygen + 2-oxoglutarate = hygromycin B + H2O + succinate + CO2
   note: natural substrates
   ids: MetaCyc RXN-23139
-  (EC 2.4.1): UDP-alpha-D-galactose + hyosamine = 3-N-methylgalacamine + UDP + H+
   note: natural substrates
   ids: MetaCyc RXN-23143
-  (EC 2.4.1): UDP-alpha-D-galactose + 2-deoxystreptamine = galacamine + UDP + H+
   note: natural substrates
   ids: MetaCyc RXN-23147
-  (EC 2.1.1): S-adenosyl-L-methionine + galacamine = 3-N-methylgalacamine + S-adenosyl-L-homocysteine + H+
   note: natural substrates
   ids: MetaCyc RXN-23144
-  (EC 2.1.1): S-adenosyl-L-methionine + 2-deoxystreptamine = hyosamine + S-adenosyl-L-homocysteine + H+
   note: natural substrates
   ids: MetaCyc RXN-23148
-  (EC 2.6.1): ADP-6''-oxo-D-glycero-alpha-D-galacto-heptose + L-glutamate = ADP-6''-amino-6''-deoxy-D-glycero-alpha-D-galacto-heptose + 2-oxoglutarate
   note: natural substrates
   ids: MetaCyc RXN-23149
-  (EC 5.3.1): D-sedoheptulose 7-phosphate = D-glycero-D-galacto-heptose 7-phosphate
   note: natural substrates
   ids: MetaCyc RXN-23154
- 2-deoxy-scyllo-inosamine dehydrogenase (EC 1.1.1.329): 2-deoxy-scyllo-inosamine + NADP+ = 3-amino-2,3-dideoxy-scyllo-inosose + NADPH + H+
   note: natural substrates
   ids: MetaCyc RXN-13118; BRENDA BR50138
- 2-deoxy-scyllo-inosamine dehydrogenase (EC 1.1.1.329): 2-deoxy-scyllo-inosamine + NAD+ = 3-amino-2,3-dideoxy-scyllo-inosose + NADH + H+
   note: natural substrates
   ids: KEGG R08892; MetaCyc RXN-13118_WOP; BRENDA BR50138_WOP
- no enzyme assigned: 3-N-methylgalacamine = 3-N-methyltalamine
   note: natural substrates
   ids: MetaCyc RXN-23141
- no enzyme assigned: 3-N-methyltalamine + ADP-6''-amino-6''-deoxy-D-glycero-alpha-D-galacto-heptose = hygromycin C + ADP + H+
   note: natural substrates
   ids: MetaCyc RXN-23140
-  (EC 2.7.1): D-glycero-D-galacto-heptose 7-phosphate + ATP = D-glycero-alpha-D-galacto-heptose 1,7-bisphosphate + ADP + H+
   note: natural substrates
   ids: MetaCyc RXN-23153
-  (EC 3.1.3): D-glycero-alpha-D-galacto-heptose 1,7-bisphosphate + H2O = D-glycero-alpha-D-galacto-heptose 1-phosphate + phosphate
   note: natural substrates
   ids: MetaCyc RXN-23152
- no enzyme assigned: D-glycero-alpha-D-galacto-heptose 1-phosphate + ATP + H+ = ADP-D-glycero-alpha-D-galacto-heptose + diphosphate
   note: natural substrates
   ids: MetaCyc RXN-23151
-  (EC 1.1.1): ADP-D-glycero-alpha-D-galacto-heptose + NADP+ = ADP-6''-oxo-D-glycero-alpha-D-galacto-heptose + NADPH + H+
   note: natural substrates
   ids: MetaCyc RXN-23150
Gene names in square brackets are Swiss-Prot proteins with that EC number.

Pathway: hygromycin B biosynthesis (MetaCyc pathway; reactions matched in BKMS-react)